Drug: Govorestat (USAN/INN)
KEGG drug D12384

Properties
  Formula: C17H10F3N3O3S2
  Exact mass: 425.0116
  Mol weight: 425.41

Efficacy
  Aldose reductase inhibitor

Targets
  AKR1B1

Pathways of the targets
  Fructose and mannose metabolism (hsa00051)
  Galactose metabolism (hsa00052)

Class
  Antidiabetic agent
  DG01882  Aldose reductase inhibitor

Classification
  Anatomical Therapeutic Chemical (ATC) classification > A ALIMENTARY TRACT AND METABOLISM > A16 OTHER ALIMENTARY TRACT AND METABOLISM PRODUCTS > A16A OTHER ALIMENTARY TRACT AND METABOLISM PRODUCTS > A16AX Various alimentary tract and metabolism products > A16AX24 Govorestat
  Drug groups > Antidiabetic agent > DG01882  Aldose reductase inhibitor
  Target-based classification of drugs > Enzymes > Oxidoreductases (EC1) > Dehydrogenases > AKR1B1

Comment
  ATC code: A16AX24

Cross-references
  CAS: 2170729-29-8
  PubChem: 497620797
  PDB-CCD: XYK[PDBj]
